NICOL1 (Homo sapiens): relations recorded in Comparative Toxicogenomics Database
Gene-to-gene relations here were derived automatically, often by joining two papers through a shared chemical. They need not mean that one gene acts on the other.

NICOL1 has its expression controlled by INS [PMID 28628672].
NICOL1 has its state changed by AQP7 [PMID 11972053, 32406909]; AQP9 [PMID 11972053, 19341753, 32406909]; AS3MT [PMID 28537708, 32406909]; CTSL [PMID 23968587, 32406909]; GSTO1 [PMID 16930657, 32406909]; PNP [PMID 12928150, 19248796, 32406909]; SLCO1B1 [PMID 16479312, 32406909].
NICOL1 is affected by 17beta-estradiol [PMID 23019147]; 3-isobutyl-1-methyl-7H-xanthine [PMID 28628672]; Bisphenol B [PMID 32387340]; acrylamide [PMID 32763439]; aristolochic acid A [PMID 33212167]; arsenite(3-) [PMID 32406909]; benzo[a]pyrene [PMID 27901495]; bisphenol A [PMID 28628672]; chloropicrin [PMID 26352163]; cisplatin [PMID 27392435]; cyclosporin A [PMID 25562108]; dexamethasone [PMID 28628672]; indometacin [PMID 28628672]; quercetin [PMID 21632981]; sodium arsenite [PMID 34032870]; temozolomide [PMID 31758290]; valproic acid [PMID 23179753, 25979313, 27188386, 29154799]; zoledronic acid [PMID 20977926].
NICOL1 is in a complex with G3BP1.